Text mining of the figure suggests these Homo sapiens genes: LBP, TLR4, TLR1, TLR6, TLR2, CD14, IL18, MT-CO2, IRF3, IRF8

Caption: Conserved components unique to microorganisms, like bacterial lipopolysaccharide (LPS), bacterial peptidoglycan (PGN) and bacterial lipoproteins (BLP), are called pathogen-associated molecular patterns (PAMPs). PAMPs are sensed by pattern recognition receptors (PRRs), which include CD14 and various Toll-like receptors (TLRs). LPS is recognized following its binding to lipoprotein binding protein (LBP). CD14, is part of the LPS receptor complex, and together with the functionally linked TLR2 and TLR4, and the associated molecule MD-2 (lymphocyte antigen 96) are expressed in the endocrine cells of human pancreatic islets. PRRs and TLRs signaling pathways play a major role in maintaining pathogen-free host tissues. When TLRs are activated by PAMPs, through NFκB signaling the innate and adaptive immune systems are activated. Invading bacteria are killed by the terminal attack complex (MAC) of the classical complement pathway and by specific anti-bacterial antibodies provided by the adaptive immune system.
Paper: Common mechanisms involved in Alzheimer's disease and type 2 diabetes: a key role of chronic bacterial infection and inflammation. Judith Miklossy, et al. Aging (Albany NY). 2016 Apr;8(4):575-588. PMC4925815, Figure 1
Pathway figure: Common mechanisms involved in Alzheimer's disease and type 2 diabetes: a key role of chronic bacterial infection and inflammation
